MNXR108461: (S)-reticuline:oxygen oxidoreductase (methylene-bridge-forming)

Reaction: (S)-reticuline + O2 = (S)-scoulerine + H(+) + H2O2
Mass and charge balanced.
Compounds:
- (S)-reticuline (MNXM1059; chebi:57873), C19H24NO4, charge 1, SMILES COC1=CC2=C(C=C1O)[C@H](CC1=CC(O)=C(OC)C=C1)[NH+](C)CC2
- O2 (MNXM735438; chebi:15379), O2, charge 0, SMILES O=O
- (S)-scoulerine (MNXM1302; chebi:17129), C19H21NO4, charge 0, SMILES COC1=CC2=C(C=C1O)[C@@H]1CC3=C(CN1CC2)C(O)=C(OC)C=C3
- H(+) (MNXM1; mnx:PROTON), H, charge 1, SMILES [H+]
- H2O2 (MNXM732620; chebi:16240), H2O2, charge 0, SMILES [H]OO[H]
EC numbers: 1.21.3.3 (reticuline oxidase)

The same reaction in each source database:
- KEGG R03831 ((S)-reticuline:oxygen oxidoreductase (methylene-bridge-forming)): (S)-Reticuline + Oxygen <=> (S)-Scoulerine + Hydrogen peroxide
- MetaCyc RETICULINE-OXIDASE-RXN: dioxygen + (S)-reticuline => H+ + hydrogen peroxide + (S)-scoulerine
- Rhea 19885: (S)-reticuline + O2 = (S)-scoulerine + H2O2 + H(+)
- ModelSEED rxn02710 ((S)-Reticuline:oxygen oxidoreductase (methylene-bridge-forming); (S)-reticuline:oxygen oxidoreductase (methylene-bridge-forming); BBE; R03831; berberine bridge enzyme; berberine-bridge-forming enzyme; reticuline oxidase; tetrahydroprotoberberine synthase): O2 + (+)-Reticuline = H2O2 + H+ + (S)-Scoulerine
- ModelSEED rxn20772 (berberine bridge enzyme; (S)-Reticuline:oxygen oxidoreductase (methylene-bridge-forming); (S)-reticuline:oxygen oxidoreductase (methylene-bridge-forming); BBE; RETICULINE-OXIDASE-RXN.v; berberine-bridge-forming enzyme; reticuline oxidase; tetrahydroprotoberberine synthase): O2 + (+)-Reticuline = H2O2 + H+ + (S)-Scoulerine
